DedD protein
KEGG ortholog K03749
Symbol: dedD

Functional classification:
- KEGG Orthology (KO) > Not Included in Pathway or Brite > Poorly characterized > General function prediction only

Genes in model organisms:
- Escherichia coli K-12 MG1655: dedD
- Pseudomonas aeruginosa PAO1: PA3110

Cross-references:
- COG: COG3147
